# TFF3
Organism: Homo sapiens
Protein name: Trefoil factor 3

Receptors in cell-cell communication lists:
- ACKR3 (Atypical chemokine receptor 3): listed by ConnectomeDB2025, LIANA consensus, connectomeDB2020; secreted ligand; PMID 26780310
- CXCR4 (C-X-C chemokine receptor type 4): listed by ConnectomeDB2025, LIANA consensus, connectomeDB2020; secreted ligand; PMID 26780310
- LINGO2 (Leucine-rich repeat and immunoglobulin-like domain-containing nogo receptor-interacting protein 2): listed by ConnectomeDB2025; inferred from the human pair; PMID 31562318